PLK1
Xenopus laevis, iPTMnet

Note: the organism is that of the substrates

Substrates (phosphorylation sites) (3):
- stk10.S (serine/threonine kinase 10 S homeolog): S482 (UniProt); S486 (UniProt); S490 (UniProt); PMID 15166215
- clspn.S (claspin S homeolog): S934 (UniProt); PMID 15163406
- fbxo43.L (F-box protein 43 L homeolog): S33 (UniProt); PMID 15753281
